Relations of Homo sapiens HMGB2P1 in Comparative Toxicogenomics Database, through Pathway Commons

HMGB2P1 is affected by aristolochic acid A [PMID 33212167].